Pathway figure: Intracellular trypanosomatid parasites evade the protective role of IFNG signaling by targeting essential components of the JAK-STAT pathway
Paper: Trypanosoma cruzi parasites fight for control of the JAK-STAT pathway by disarming their host. Philipp Stahl, et al. JAKSTAT. 2014;3(4):e1012964. PMC4580089, Figure 1
Automatic matches of the figure's words to Homo sapiens gene names (unchecked): IFNG, STAT1, IRF1

Caption: Intracellular trypanosomatid parasites evade the protective role of IFNγ signaling by targeting essential components of the JAK-STAT pathway. Gene induction by serine(SP)- and tyrosine(YP)-phosphorylated STAT1 including interferon-regulatory factor 1 (IRF1), inducible NO synthase (iNOS) and STAT1 is crucial for the anti-parasite actions of this pathway. The model depicts the inhibition of STAT1 transcriptional activity by parasite-mediated dephosphorylation of STAT1 serine 727 (as shown for T. cruzi.) and activation of the protein tyrosine phosphatase SHP1 (in L. donovani-infected cells).
